Compound: (4S)-4-(5,5-Dimethylcyclohex-1-en-1-yl)cyclohex-1-ene-1-carbaldehyde
KEGG compound C22013

[Properties]
Formula: C15H22O
Exact mass: 218.1671
Mol weight: 218.33

[Reactions]
[(4S)-4-(5,5-Dimethylcyclohex-1-en-1-yl)-cyclohex-1-en-1-yl]methanol + Oxygen + [Reduced NADPH---hemoprotein reductase] <=> (4S)-4-(5,5-Dimethylcyclohex-1-en-1-yl)cyclohex-1-ene-1-carbaldehyde + 2 H2O + [Oxidized NADPH---hemoprotein reductase] (R12228, EC 1.14.14.160)
(4S)-4-(5,5-Dimethylcyclohex-1-en-1-yl)cyclohex-1-ene-1-carbaldehyde + Oxygen + [Reduced NADPH---hemoprotein reductase] <=> Zealexin A1 + H2O + [Oxidized NADPH---hemoprotein reductase] (R12229, EC 1.14.14.160)

[Cross-references]
PubChem: 384585073
